Mitomycin (part 1 of 2)
Homo sapiens, Comparative Toxicogenomics Database, MeSH D016685

Mitomycin results in decreased expression of mRNA:
- ATXN1, BLM, BTG3, CCDC51, CDC6, CHAF1A, CHAF1B, COA7, CPT2, E2F1, FOXJ2, FZD1, GCH1, GRPEL1, HBP1, INTS15, ISG20L2, KIF20A, KLF6, LHX2, LRRC47, MCM10, MPZL1, MRM2, MSH6, ORAI3, PALB2, PELO, PSMC3IP, PUS3, RAD51C, RAP2B, RBM34, RFC1, RGS16, RNF113A, SDHAF1, SGK1, SLBP, SLC1A5, TFEC, TIPIN, TMEM185B, TOR1A, TRIM26, TRIM32, TRIM38, UTP3, ZBED1, ZBTB24, ZFP36L1, ZNF200, ZNF202, ZNF232, ZNF45, ZNF544 (PMID 24211769)
- BMP4, EPHA2, HLA-C, LIG1, MMP14, RFC4 (PMID 12760830)
- BCL2L1, TGFBI (PMID 18615204)
- TYMP, UMPS (PMID 16568373)
- BAX (PMID 19757172)
- SLC7A11 (PMID 26198647)

Mitomycin results in increased expression of mRNA:
- APP, ATF4, CCNB1, EGR1, MAPRE1, NFYA, PRNP, RBBP7, RPS3A, SUB1 (PMID 12760830)
- CDKN1A, DDB2, GADD45A, HSPA8, PCNA, SGK1, SOD1, TP53, TP53I3, TRIAP1 (PMID 18647660)
- CCL2, CXCL8 (PMID 20002897)
- FAS, FASLG (PMID 16957513)
- IL1A, IL6 (PMID 34624459)
- BAX (PMID 18615204)
- BCL2 (PMID 19757172)
- GDF15 (PMID 24211769)
- TYMS (PMID 16568373)

Mitomycin results in increased expression of protein:
- BAX, BCL2, BCL2L1, FAS (PMID 11867586)
- BAD, FASLG (PMID 16186332)
- CDKN1A, SERPINE1 (PMID 34624459)
- FGF2, TGFB1 (PMID 16585851)
- ABCB1 (PMID 17934748)
- H2AX (PMID 32087850)
- MDM2 (PMID 18096571)
- PTGS2 (PMID 15793875)
- RAD51 (PMID 21810436)
- TP53 (PMID 12082016)
- TRP73 (PMID 17530733)

Mitomycin results in decreased phosphorylation of protein:
- JAK1, JAK2, MAPK1, MAPK3, PTPN11, PTPN6, STAT2, STAT3, STAT5A, STAT6 (PMID 38642817)

Mitomycin results in decreased expression of protein:
- NRAS, RAB18, RAB8A, RAP1B (PMID 38642817)
- IL18 (PMID 16019139)
- TERT (PMID 24838295)
- TGFBI (PMID 18615204)

Mitomycin results in increased phosphorylation of protein:
- CHEK1, CHEK2 (PMID 26208482)
- MAPK1, MAPK3 (PMID 21810436)
- GSK3B (PMID 34624459)
- H2AX (PMID 21386838)

Mitomycin results in increased activity of protein:
- CASP3, CASP8 (PMID 10960761)
- CASP9 (PMID 16186332)
- GLB1 (PMID 34624459)
- PARP1 (PMID 15905168)

Mitomycin results in increased cleavage of protein:
- CASP3, CASP8 (PMID 16019139)
- PARP1 (PMID 24124520)
- PRKCZ (PMID 10960761)

Mitomycin results in increased secretion of protein:
- CCL2, CXCL8 (PMID 20002897)
- CYCS (PMID 10960761)

Mitomycin results in increased expression of:
- FASLG, RELA (PMID 16019139)
- TP53 (PMID 19834285)

Mitomycin results in decreased expression of protein modified form:
- AKT1 (PMID 16186332)
- RB1 (PMID 15617745)

Mitomycin affects the localization of protein:
- BAX (PMID 19834285)
- TP53 (PMID 35882637)

Mitomycin results in increased expression of protein modified form:
- H2AX (PMID 29928969)
- TP53 (PMID 16186332)

Mitomycin affects the expression of:
- BCL2 (PMID 19834285)

Mitomycin results in increased mutagenesis of protein:
- CD59 (PMID 17045307)

Mitomycin results in increased ubiquitination of protein:
- FANCD2 (PMID 26208482)

Mitomycin affects the splicing of gene:
- FAS (PMID 18571879)

Mitomycin analog affects the localization of protein:
- FBL (PMID 10942594)

Mitomycin results in decreased expression of:
- IL18 (PMID 17021654)

Mitomycin results in increased mutagenesis of gene:
- TK1 (PMID 28077981)

Mitomycin affects the activity of protein:
- TP53 (PMID 35435491)

Mitomycin results in increased stability of protein:
- TP53 (PMID 20536192)

Mitomycin results in decreased activity of protein:
- XDH (PMID 16226770)

Interactions in context:
- ABCC1 protein results in decreased susceptibility to Mitomycin (PMID 11778547)
- ABLIM1 protein affects the susceptibility to Mitomycin (PMID 16217747)
- ACO1 protein affects the susceptibility to Mitomycin (PMID 16217747)
- ACOT2 protein affects the susceptibility to Mitomycin (PMID 16217747)
- ACSL1 protein affects the susceptibility to Mitomycin (PMID 16217747)
- ACSL3 protein affects the susceptibility to Mitomycin (PMID 16217747)
- ADGRG1 protein affects the susceptibility to Mitomycin (PMID 16217747)
- AHCYL1 protein affects the susceptibility to Mitomycin (PMID 16217747)
- AKAP12 protein affects the susceptibility to Mitomycin (PMID 16217747)
- AKT1 protein affects the reaction [Mitomycin results in increased activity of GLB1 protein] (PMID 34624459)
- AKT1 protein affects the reaction [Mitomycin results in increased expression of CDKN1A protein] (PMID 34624459)
- ALCAM protein affects the susceptibility to Mitomycin (PMID 16217747)
- ALDH3A1 protein affects the susceptibility to Mitomycin (PMID 15905174)
- AOX1 protein affects the susceptibility to Mitomycin (PMID 16217747)
- APEH protein affects the susceptibility to Mitomycin (PMID 16217747)
- APEX1 protein results in increased reduction of and results in increased susceptibility to Mitomycin (PMID 10190555)
- APOBEC3C protein affects the susceptibility to Mitomycin (PMID 16217747)
- ASAH1 protein affects the susceptibility to Mitomycin (PMID 16217747)
- ATP1A1 protein affects the susceptibility to Mitomycin (PMID 16217747)
- ATRX protein affects the susceptibility to Mitomycin (PMID 16217747)
- AVPI1 protein affects the susceptibility to Mitomycin (PMID 16217747)
- BACE2 protein affects the susceptibility to Mitomycin (PMID 16217747)
- BAMBI protein affects the susceptibility to Mitomycin (PMID 16217747)
- Silybin inhibits the reaction [Mitomycin affects the localization of BAX protein] (PMID 19834285)
- Tamoxifen promotes the reaction [Mitomycin results in decreased expression of BAX mRNA] (PMID 19757172)
- Silybin inhibits the reaction [Mitomycin affects the expression of BCL2] (PMID 19834285)
- Tamoxifen promotes the reaction [Mitomycin results in increased expression of BCL2 mRNA] (PMID 19757172)
- BIN3 protein affects the susceptibility to Mitomycin (PMID 16217747)
- BIRC2 protein affects the susceptibility to Mitomycin (PMID 16217747)
- BRCA1 protein mutant form results in increased susceptibility to Mitomycin (PMID 26320175)
- CADPS2 protein affects the susceptibility to Mitomycin (PMID 16217747)
- CDKN1A mutant form inhibits the reaction [Chloramphenicol inhibits the reaction [Mitomycin results in increased activity of CASP3 protein]] (PMID 15905168)
- Chloramphenicol inhibits the reaction [Mitomycin results in increased activity of CASP3 protein] (PMID 15905168)
- [Mitomycin co-treated with TNFSF10 protein] results in increased cleavage of and results in increased activity of CASP3 protein (PMID 15120327)
- Mitomycin promotes the reaction [CASP3 protein results in increased cleavage of PRKCD protein] (PMID 10960761)
- Mitomycin results in increased cleavage of and results in increased activity of CASP7 protein (PMID 12181741)
- Mitomycin results in increased cleavage of and results in increased activity of CASP8 protein (PMID 12181741)
- Mitomycin promotes the reaction [CASP9 protein results in increased secretion of CYCS protein] (PMID 10960761)
- Mitomycin results in increased cleavage of and results in increased activity of CASP9 protein (PMID 12181741)
- Dexamethasone inhibits the reaction [Mitomycin results in increased expression of CCL2 mRNA] (PMID 20002897)
- Dexamethasone inhibits the reaction [Mitomycin results in increased secretion of CCL2 protein] (PMID 20002897)
- Mitomycin promotes the reaction [TP53 protein results in increased expression of CCNB1 mRNA] (PMID 18647660)
- CD9 protein affects the susceptibility to Mitomycin (PMID 16217747)
- CDA protein affects the susceptibility to [Gemcitabine co-treated with Mitomycin] (PMID 18728667)
- CDK2 protein affects the susceptibility to Mitomycin (PMID 16217747)
- baicalein inhibits the reaction [Mitomycin results in increased expression of CDKN1A protein] (PMID 34624459)
- CDKN1A mutant form inhibits the reaction [Chloramphenicol inhibits the reaction [Mitomycin results in increased activity of PARP1 protein]] (PMID 15905168)
- GSK3B protein inhibits the reaction [Mitomycin results in increased expression of CDKN1A protein] (PMID 34624459)
- [Mitomycin co-treated with Resveratrol] results in increased expression of CDKN1A (PMID 25275039)
- Mitomycin promotes the reaction [TP53 protein results in increased expression of CDKN1A mRNA] (PMID 18647660)
- [Mitomycin results in increased stability of TP53 protein] which results in increased expression of CDKN1A mRNA (PMID 20536192)
- perifosine inhibits the reaction [Mitomycin results in increased expression of CDKN1A protein] (PMID 34624459)
- TP53 protein affects the reaction [Mitomycin results in increased expression of CDKN1A protein] (PMID 34624459)
- CDKN1B protein affects the susceptibility to Mitomycin (PMID 17217824)
- CEP57 protein affects the susceptibility to Mitomycin (PMID 16217747)
- CHIC2 protein affects the susceptibility to Mitomycin (PMID 16217747)
- CKMT1B protein affects the susceptibility to Mitomycin (PMID 16217747)
- CLGN protein affects the susceptibility to Mitomycin (PMID 16217747)
- COCH protein affects the susceptibility to Mitomycin (PMID 16217747)
- COL4A2 protein affects the susceptibility to Mitomycin (PMID 16217747)
- COL9A3 protein affects the susceptibility to Mitomycin (PMID 16217747)
- COX17 protein affects the susceptibility to Mitomycin (PMID 16217747)
- CPS1 protein affects the susceptibility to Mitomycin (PMID 16217747)
- CTDSPL protein affects the susceptibility to Mitomycin (PMID 16217747)
- CTNNA1 protein affects the susceptibility to Mitomycin (PMID 16217747)
- CXCL5 protein affects the susceptibility to Mitomycin (PMID 16217747)
- Dexamethasone inhibits the reaction [Mitomycin results in increased expression of CXCL8 mRNA] (PMID 20002897)
- Dexamethasone inhibits the reaction [Mitomycin results in increased secretion of CXCL8 protein] (PMID 20002897)
- DCLRE1C results in decreased susceptibility to Mitomycin (PMID 21785230)
- DCT protein affects the susceptibility to Mitomycin (PMID 16217747)
- Mitomycin promotes the reaction [TP53 protein results in increased expression of DDB2 mRNA] (PMID 18647660)
- DDIT4 protein affects the susceptibility to Mitomycin (PMID 16217747)
- DDR1 protein affects the susceptibility to Mitomycin (PMID 16217747)
- DKK3 protein affects the susceptibility to Mitomycin (PMID 16217747)
- DMD protein affects the susceptibility to Mitomycin (PMID 16217747)
- DRAP1 protein affects the susceptibility to Mitomycin (PMID 16217747)
- DSE protein affects the susceptibility to Mitomycin (PMID 16217747)
- DUSP4 protein affects the susceptibility to Mitomycin (PMID 16217747)
- Mitomycin inhibits the reaction [EGF protein results in increased uptake of Zinc] (PMID 1502195)
- EGR1 protein affects the susceptibility to Mitomycin (PMID 16217747)
- EIF5B protein affects the susceptibility to Mitomycin (PMID 16217747)
- ELK3 protein affects the susceptibility to Mitomycin (PMID 16217747)
- EMP2 protein affects the susceptibility to Mitomycin (PMID 16217747)
- ERBB3 protein affects the susceptibility to Mitomycin (PMID 16217747)
- ERVFRD-1 protein affects the susceptibility to Mitomycin (PMID 16217747)
- F2R protein affects the susceptibility to Mitomycin (PMID 16217747)
- FAM171A1 protein affects the susceptibility to Mitomycin (PMID 16217747)
- FAN1 gene mutant form results in increased susceptibility to Mitomycin (PMID 22772369)
- FAN1 protein results in decreased susceptibility to Mitomycin (PMID 21115814)
- [Arsenic Trioxide results in decreased activity of FANCD2 protein] which results in increased susceptibility to Mitomycin (PMID 25092648)
- Curcumin inhibits the reaction [Mitomycin results in increased expression of and affects the ubiquitination of FANCD2 protein] (PMID 24124520)
- Digitoxin inhibits the reaction [Mitomycin results in increased expression of and affects the ubiquitination of FANCD2 protein] (PMID 24124520)
- Digoxin inhibits the reaction [Mitomycin results in increased expression of and affects the ubiquitination of FANCD2 protein] (PMID 24124520)
- Mitomycin results in increased expression of and results in increased ubiquitination of FANCD2 protein (PMID 24124520)
- [monomethylarsonic acid results in decreased activity of FANCD2 protein] which results in increased susceptibility to Mitomycin (PMID 25092648)
- Ouabain inhibits the reaction [Mitomycin results in increased expression of and affects the ubiquitination of FANCD2 protein] (PMID 24124520)
- SB 203580 inhibits the reaction [Ouabain inhibits the reaction [Mitomycin results in increased expression of and affects the ubiquitination of FANCD2 protein]] (PMID 24124520)
- Curcumin inhibits the reaction [Mitomycin results in increased expression of and affects the ubiquitination of FANCI protein] (PMID 24124520)
- Digitoxin inhibits the reaction [Mitomycin results in increased expression of and affects the ubiquitination of FANCI protein] (PMID 24124520)
- Digoxin inhibits the reaction [Mitomycin results in increased expression of and affects the ubiquitination of FANCI protein] (PMID 24124520)
- Ouabain inhibits the reaction [Mitomycin results in increased expression of and affects the ubiquitination of FANCI protein] (PMID 24124520)
- Mitomycin results in increased expression of and results in increased secretion of FAS protein alternative form (PMID 18571879)
- FAT1 protein affects the susceptibility to Mitomycin (PMID 16217747)
- FDFT1 protein affects the susceptibility to Mitomycin (PMID 16217747)
- FHL1 protein affects the susceptibility to Mitomycin (PMID 16217747)
- FIS1 protein affects the susceptibility to Mitomycin (PMID 16217747)
- FOS protein affects the susceptibility to Mitomycin (PMID 16217747)
- FYN protein affects the susceptibility to Mitomycin (PMID 16217747)
- G0S2 protein affects the susceptibility to Mitomycin (PMID 16217747)
- Mitomycin promotes the reaction [TP53 protein results in increased expression of GADD45A mRNA] (PMID 18647660)
- GAGE7 protein affects the susceptibility to Mitomycin (PMID 16217747)
- baicalein inhibits the reaction [Mitomycin results in increased activity of GLB1 protein] (PMID 34624459)
- GSK3B protein inhibits the reaction [Mitomycin results in increased activity of GLB1 protein] (PMID 34624459)
- perifosine inhibits the reaction [Mitomycin results in increased activity of GLB1 protein] (PMID 34624459)
- TP53 protein affects the reaction [Mitomycin results in increased activity of GLB1 protein] (PMID 34624459)
- GPSM2 protein affects the susceptibility to Mitomycin (PMID 16217747)
- baicalein inhibits the reaction [Mitomycin results in increased phosphorylation of GSK3B protein] (PMID 34624459)
- GSTM4 protein affects the susceptibility to Mitomycin (PMID 16217747)
- GSTP1 mRNA results in increased susceptibility to Mitomycin (PMID 15239142)
- Mitomycin inhibits the reaction [GSTP1 protein results in increased metabolism of 1-chloro-2,4-dinitrobenzene-glutathione conjugate] (PMID 23769903)
- HCLS1 protein affects the susceptibility to Mitomycin (PMID 16217747)
- HDAC9 protein affects the susceptibility to Mitomycin (PMID 16217747)
- HEY1 protein affects the susceptibility to Mitomycin (PMID 16217747)
- HHEX protein affects the susceptibility to Mitomycin (PMID 16217747)
- HMG20B protein affects the susceptibility to Mitomycin (PMID 16217747)
- HMGA1 protein affects the susceptibility to Mitomycin (PMID 16217747)
- HMGA2 protein affects the susceptibility to Mitomycin (PMID 16217747)
- Mitomycin promotes the reaction [TP53 protein results in increased expression of HSPA8 mRNA] (PMID 18647660)
- ICMT protein affects the susceptibility to Mitomycin (PMID 16217747)
- ID4 protein affects the susceptibility to Mitomycin (PMID 16217747)
- IL1B protein affects the susceptibility to Mitomycin (PMID 16217747)
- Mitomycin affects the reaction [IL1B protein results in increased uptake of Zinc] (PMID 1502195)
- [Mitomycin co-treated with Ionomycin co-treated with Tetradecanoylphorbol Acetate] results in decreased expression of IL2 mRNA (PMID 29594315)
- IL6 protein results in decreased susceptibility to Mitomycin (PMID 7834629)
- IL6R protein results in decreased susceptibility to Mitomycin (PMID 7834629)
- IMPA2 protein affects the susceptibility to Mitomycin (PMID 16217747)
- JMJD1C protein affects the susceptibility to Mitomycin (PMID 16217747)
- KANK1 protein affects the susceptibility to Mitomycin (PMID 16217747)
- KAZN protein affects the susceptibility to Mitomycin (PMID 16217747)
- KIF23 protein affects the susceptibility to Mitomycin (PMID 16217747)
- KYAT3 protein affects the susceptibility to Mitomycin (PMID 16217747)
- L1CAM protein affects the susceptibility to Mitomycin (PMID 16217747)
- LGALS3 protein affects the susceptibility to Mitomycin (PMID 16217747)
- LIMCH1 protein affects the susceptibility to Mitomycin (PMID 16217747)
- LITAF protein affects the susceptibility to Mitomycin (PMID 16217747)
- LMNA protein affects the susceptibility to Mitomycin (PMID 16217747)
- LTBP2 protein affects the susceptibility to Mitomycin (PMID 16217747)
- MAGEA12 protein affects the susceptibility to Mitomycin (PMID 16217747)
- [[MIR34A binds to MAGEA12 3' UTR] which results in decreased expression of MAGEA12 protein] which results in increased susceptibility to Mitomycin (PMID 21177782, 21177782)
- [[MIR34A binds to MAGEA3 3' UTR] which results in decreased expression of MAGEA3 protein] which results in increased susceptibility to Mitomycin (PMID 21177782, 21177782)
- MAGEA6 protein affects the susceptibility to Mitomycin (PMID 16217747)
- [[MIR34A binds to MAGEA6 3' UTR] which results in decreased expression of MAGEA6 protein] which results in increased susceptibility to Mitomycin (PMID 21177782, 21177782)
- MAGOH protein affects the susceptibility to Mitomycin (PMID 16217747)
- MAP2K1 protein inhibits the reaction [Curcumin inhibits the reaction [Mitomycin results in increased expression of RAD51 protein]] (PMID 21810436)
- MAP2K1 protein inhibits the reaction [Curcumin inhibits the reaction [Mitomycin results in increased phosphorylation of MAPK1 protein]] (PMID 21810436)
- MAP2K1 protein inhibits the reaction [Curcumin inhibits the reaction [Mitomycin results in increased phosphorylation of MAPK3 protein]] (PMID 21810436)
- MAP2K1 results in decreased susceptibility to [Curcumin co-treated with Mitomycin] (PMID 21810436)
- MAP2K2 protein inhibits the reaction [Curcumin inhibits the reaction [Mitomycin results in increased expression of RAD51 protein]] (PMID 21810436)
- MAP2K2 protein inhibits the reaction [Curcumin inhibits the reaction [Mitomycin results in increased phosphorylation of MAPK1 protein]] (PMID 21810436)
- MAP2K2 protein inhibits the reaction [Curcumin inhibits the reaction [Mitomycin results in increased phosphorylation of MAPK3 protein]] (PMID 21810436)
- MAP2K2 results in decreased susceptibility to [Curcumin co-treated with Mitomycin] (PMID 21810436)
- MAP7 protein affects the susceptibility to Mitomycin (PMID 16217747)
- Curcumin inhibits the reaction [Mitomycin results in increased phosphorylation of MAPK1 protein] (PMID 21810436)
- U 0126 promotes the reaction [Curcumin inhibits the reaction [Mitomycin results in increased phosphorylation of MAPK1 protein]] (PMID 21810436)
- Dexamethasone inhibits the reaction [Mitomycin results in increased activity of and results in increased phosphorylation of MAPK14 protein] (PMID 20002897)
- Mitomycin results in increased activity of and results in increased phosphorylation of MAPK14 protein (PMID 20002897)
- Curcumin inhibits the reaction [Mitomycin results in increased phosphorylation of MAPK3 protein] (PMID 21810436)
- U 0126 promotes the reaction [Curcumin inhibits the reaction [Mitomycin results in increased phosphorylation of MAPK3 protein]] (PMID 21810436)
- Mitomycin results in increased activity of and results in increased phosphorylation of MAPK8 protein (PMID 16186332)
- MATN2 protein affects the susceptibility to Mitomycin (PMID 16217747)
- MBP protein affects the susceptibility to Mitomycin (PMID 16217747)
- MDK protein affects the susceptibility to Mitomycin (PMID 16217747)
- [Mitomycin results in increased stability of TP53 protein] which results in increased expression of MDM2 mRNA (PMID 20536192)
- Buthionine Sulfoximine inhibits the reaction [MGMT protein results in increased susceptibility to Mitomycin] (PMID 16039682)
- Glutathione affects the reaction [MGMT protein results in increased susceptibility to Mitomycin] (PMID 16039682)
- MGMT protein results in increased susceptibility to Mitomycin (PMID 16039682)
- MME protein affects the susceptibility to Mitomycin (PMID 16217747)
- MOK protein affects the susceptibility to Mitomycin (PMID 16217747)
- MT1E protein affects the susceptibility to Mitomycin (PMID 16217747)
- MX1 protein results in increased susceptibility to Mitomycin (PMID 9389754)
- MYLIP protein affects the susceptibility to Mitomycin (PMID 16217747)
- MYO10 protein affects the susceptibility to Mitomycin (PMID 16217747)
- NEDD9 protein affects the susceptibility to Mitomycin (PMID 16217747)
- NFYA protein affects the susceptibility to Mitomycin (PMID 16217747)
- NIBAN1 protein affects the susceptibility to Mitomycin (PMID 16217747)
- NMT2 protein affects the susceptibility to Mitomycin (PMID 16217747)
- [arsenite results in increased expression of NQO1 protein] which results in increased susceptibility to Mitomycin (PMID 16494910)
- Dicumarol inhibits the reaction [[arsenite results in increased expression of NQO1 protein] which results in increased susceptibility to Mitomycin] (PMID 16494910)
- Dicumarol inhibits the reaction [NQO1 protein results in increased metabolism of Mitomycin] (PMID 1701346)
- [Dicumarol results in decreased activity of NQO1 protein] which results in decreased susceptibility to Mitomycin (PMID 15655414)
- [Dimethyl Fumarate results in increased activity of NQO1 protein] which results in increased susceptibility to Mitomycin (PMID 15655414)
- NQO1 mRNA results in increased susceptibility to Mitomycin (PMID 15239142)
- NQO1 protein affects the susceptibility to Mitomycin (PMID 16217747)
- NQO1 protein results in increased metabolism of and results in increased susceptibility to Mitomycin (PMID 9865924)
- NQO1 protein results in increased metabolism of Mitomycin (PMID 1701346)
- NQO1 protein results in increased reduction of Mitomycin (PMID 24552538)
- NQO1 protein results in increased susceptibility to Mitomycin (PMID 16494910)
- [Oxygen deficiency co-treated with Mitomycin] results in decreased activity of NQO1 protein (PMID 16226770)
- [Tetrachlorodibenzodioxin co-treated with Mitomycin co-treated with Oxygen deficiency] affects the activity of NQO1 protein (PMID 16226770)
- [Tetrachlorodibenzodioxin co-treated with Mitomycin] results in decreased activity of NQO1 protein (PMID 16226770)
- Mitomycin inhibits the reaction [Chenodeoxycholic Acid results in increased activity of NR1H4 protein] (PMID 25257666)
- Mitomycin inhibits the reaction [pregna-4,17-diene-3,16-dione results in decreased activity of NR1H4 protein] (PMID 25257666)
- NRIP1 protein affects the susceptibility to Mitomycin (PMID 16217747)
- Chloramphenicol inhibits the reaction [Mitomycin results in increased activity of PARP1 protein] (PMID 15905168)
- Mitomycin promotes the reaction [Ouabain results in increased cleavage of PARP1 protein] (PMID 24124520)
- Ouabain promotes the reaction [Mitomycin results in increased cleavage of PARP1 protein] (PMID 24124520)
- PARP1 protein results in decreased susceptibility to Mitomycin (PMID 28757444)
- PBK protein affects the susceptibility to Mitomycin (PMID 16217747)
- Mitomycin promotes the reaction [TP53 protein results in increased expression of PCNA mRNA] (PMID 18647660)
- PDS5A protein affects the susceptibility to Mitomycin (PMID 16217747)
- PDXK protein affects the susceptibility to Mitomycin (PMID 16217747)
